Organism: Homo sapiens
Source: DisGeNet, disease

Members (6):
1. AQP1, C5AR1, GC, HLA-DRA, NOS2, TNF

Category: Toxic Shock Syndrome